Curated chemical-gene interactions, Comparative Toxicogenomics Database
Organism: organism not stated

Interactions in context:
- CYP1A1 protein affects the metabolism of and results in increased activity of the compound (PMID 15936245)
- CYP4B1 protein results in increased metabolism of the compound (PMID 18713828)

Compound: 2-aminofluorene (MeSH C012177)
